3,5-dimethylbenzyl alcohol + O2 = 3,5-dimethylbenzaldehyde + H2O2
Rhea reaction RHEA:80463

Left side:
- 3,5-dimethylbenzyl alcohol: CHEBI:231518; formula C9H12O, charge 0; SMILES Cc1cc(C)cc(CO)c1
- O2 [dioxygen]: CHEBI:15379; formula O2, charge 0; SMILES O=O
Right side:
- 3,5-dimethylbenzaldehyde: CHEBI:231520; formula C9H10O, charge 0; SMILES Cc1cc(C)cc(C=O)c1
- H2O2 [hydrogen peroxide]: CHEBI:16240; formula H2O2, charge 0; SMILES OO
Reaction SMILES (left to right): CC1=CC(C)=CC(CO)=C1.O=O>>[H]C(=O)C1=CC(C)=CC(C)=C1.[H]OO[H]
Status: approved, chemically balanced.
Gene Ontology function: GO:0047682 aryl-alcohol oxidase activity
Specific form of: an aromatic primary alcohol + O2 = an aromatic aldehyde + H2O2 (RHEA:17541)

Literature: PMID:10809692
